MNXR195727: (-)-ephedrine:NAD+ 2-oxidoreductase

Reaction: NADH (MNXM10) + (R)-2-Methylimino-1-phenylpropan-1-ol (MNXM1369277) + 2 H(+) (MNXM1) = (1R,2S)-ephedrine (MNXM2881) + NAD(+) (MNXM8)
Mass and charge balanced.
EC numbers: 1.5.1.18 ((-)-ephedrine dehydrogenase)

The same reaction in each source database:
- KEGG R03614 ((-)-ephedrine:NAD+ 2-oxidoreductase): Ephedrine + NAD+ <=> (R)-2-Methylimino-1-phenylpropan-1-ol + NADH + H+
- MetaCyc EPHEDRINE-DEHYDROGENASE-RXN: (1R,2S)-ephedrine + NAD+ => (R)-2-methylimino-1-phenylpropan-1-ol + NADH + 2 H+
- ModelSEED rxn02580 ((-)-Ephedrine:NAD+ 2-oxidoreductase; (-)-ephedrine:NAD+ 2-oxidoreductase; R03614; ephedrine dehydrogenase): NAD + Ephedrine = NADH + H+ + (R)-2-Methylimino-1-phenylpropan-1-ol
